Organism: Homo sapiens
Source: miRTarBase
Content: experimentally tested microRNA to target interactions; genes are those of the organism named

Weak evidence from HITS-CLIP, PMID 23824327 (1):
- SCARB1 (scavenger receptor class B member 1)

Weak evidence from PAR-CLIP, PMID 24398324 (1):
PABIR2

Weak evidence from PAR-CLIP, PMID 26701625 (2):
TOMM40, WASF2

microRNA: hsa-miR-3610
